# EXOSC5
Organism: Homo sapiens
Identifier: Q9NQT4
Protein name: Exosome complex component RRP46

Regulation collected from pathway and interaction resources:
MYC (Myc proto-oncogene protein) activates EXOSC5 [SPIKE; PMID 17093053]
Signalling regulators without a cited paper, each activates EXOSC5: CDK4 [PhosphoNetworks, Wang]; FGFR1, MAP2K7, MAPKAPK5, PAK1, PRKACA [Wang]
Binding partners, no direction known: BIRC2 [HuRI, InnateDB, IntAct; PMID 25416956, 32296183]; EXOSC1 [HINT, HPRD, HuRI, IntAct, Lit-BM-17, SPIKE; PMID 11812149, 12419256, 17174896, 25043052, 26496610, 29906447, 30217970, 33961781, 34133714, 15231747, 19060904, 25416956, 27107012, 31515488, 32296183, 16189514]; EXOSC10 [HINT, HPRD, IntAct, Lit-BM-17, SPIKE; PMID 11812149, 21255825, 26496610, 33961781, 15231747, 17145710]; EXOSC2 [HINT, HPRD; PMID 26496610, 33961781, 11719186]; EXOSC3 [HINT, HPRD, IntAct, Lit-BM-17, SPIKE; PMID 12419256, 17174896, 20531389, 21255825, 26496610, 29906447, 30047866, 33961781, 11110791, 15231747, 26186194, 16189514]; EXOSC6 [HINT, HPRD; PMID 11719186, 26496610, 29906447, 30047866, 33961781]; EXOSC7 [HINT, HPRD; PMID 11719186, 26496610, 33961781]; EXOSC8 [HINT, HPRD, HuRI, IntAct, Lit-BM-17, SPIKE; PMID 11719186, 12419256, 17174896, 26496610, 29906447, 30047866, 33961781, 34133714, 15231747, 25416956, 31515488, 32296183, 26186194, 17145710]; EXOSC9 [HINT, HPRD; PMID 11719186, 12788944, 17174896, 26496610, 29906447, 30047866, 33961781]; FH [HuRI, IntAct; PMID 32296183]; IKZF3 [HuRI, IntAct; PMID 25416956, 31515488, 32296183]; KIAA1217 [HPRD, SPIKE; PMID 16189514]; KRT31 [HINT, HuRI; PMID 34133714]; LSM5 [HPRD, SPIKE; PMID 15231747, 16189514]; MPHOSPH6 [HINT, HPRD; PMID 26496610, 28877463, 29906447, 33961781, 11719186]; MTREX [HINT, HPRD; PMID 11719186, 26496610, 33961781]; NUP210 [HPRD, SPIKE; PMID 15231747, 17145710]; PA2G4 [HPRD, SPIKE; PMID 15231747]; PEG10 [HINT, HuRI; PMID 34133714]; PKM [HPRD, SPIKE; PMID 15231747, 16189514]; SFPQ [HPRD, SPIKE; PMID 15231747, 17145710]; SNW1 [HuRI, IntAct; PMID 32296183]; TFIP11 [HINT, HuRI, IntAct; PMID 34133714, 32296183]; TNFAIP1 [HuRI, IntAct; PMID 25416956, 32296183]; TRIM54 [HuRI, IntAct; PMID 25416956, 32296183]; ZNF558 [HPRD, SPIKE; PMID 15231747, 17145710]

Intercellular roles and location: intracellular